Reaction: 8 CO2 + 16 NADP(+) + a stearoyl-[acp] + 8 ACP + 8 H2O = Acyl-[acyl-carrier protein] + 8 Malonyl-acyl-carrierprotein- + 16 NADPH
Not balanced or not checked.
Compounds:
- CO2 (MNXM13; chebi:16526), CO2, charge 0, SMILES O=C=O
- NADP(+) (MNXM5; chebi:58349), C21H25N7O17P3, charge -3, SMILES NC(=O)C1=CC=C[N+]([C@@H]2O[C@H](COP(=O)([O-])OP(=O)([O-])OC[C@H]3O[C@@H](N4C=NC5=C4N=CN=C5N)[C@H](OP(=O)([O-])[O-])[C@@H]3O)[C@@H](O)[C@H]2O)=C1
- a stearoyl-[acp] (MNXM6439; metacycM:Stearoyl-ACPs), C32H59N3O9PS*2, charge -1, SMILES [*]N[C@@H](COP(=O)([O-])OCC(C)(C)[C@@H](O)C(=O)NCCC(=O)NCCSC(=O)CCCCCCCCCCCCCCCCC)C([*])=O
- ACP (MNXM740696; seedM:cpd11493)
- H2O (WATER; mnx:WATER), H2O, charge 0, SMILES [H]O[H]
- Acyl-[acyl-carrier protein] (MNXM729096; seedM:cpd11628)
- Malonyl-acyl-carrierprotein- (MNXM731940; seedM:cpd11492)
- NADPH (MNXM738702; chebi:57783), C21H26N7O17P3, charge -4, SMILES NC(=O)C1=CN([C@@H]2O[C@H](COP(=O)([O-])OP(=O)([O-])OC[C@H]3O[C@@H](N4C=NC5=C4N=CN=C5N)[C@H](OP(=O)([O-])[O-])[C@@H]3O)[C@@H](O)[C@H]2O)C=CC1

The same reaction in each source database:
- ModelSEED: 16 NADPH + 16 H+ + 8 Malonyl-acyl-carrierprotein- + Acyl-[acyl-carrier protein] = 8 H2O + 16 NADP + 8 CO2 + 8 ACP + Stearoyl-[acyl-carrier protein]

Names: rll_502

Source identifiers: ModelSEED rxn11309
MetaNetX MNXR136606
